KLF4: innate immunity interactions
Curated in InnateDB. Organism: Homo sapiens.

CDH1 interacts with KLF4 (physical association; CDH1 dna). chromatin immunoprecipitation assay, epithelial cell, breast adenocarcinoma cell line, PMID 21746878
CDKN2B interacts with KLF4 (physical association; CDKN2B dna). chromatin immunoprecipitation assay, epithelial cell, breast adenocarcinoma cell line, PMID 21746878
DLX3 interacts with KLF4 (physical association; KLF4 dna). chromatin immunoprecipitation assay, epidermal cell, foreskin keratinocyte cell line, PMID 28186503
EGR1 interacts with KLF4 (physical association; KLF4 dna). chromatin immunoprecipitation assay, lymphocyte, chronic myeloid leukemia cell line, PMID 20690147
KLF4 interacts with BCL2 (physical association; BCL2 dna). chromatin immunoprecipitation assay, T cell, T-lymphocyte cell line, PMID 25644173
KLF4 interacts with CLDN5 (physical association; CLDN5 dna). chromatin immunoprecipitation assay, epithelial cell, neuroblastoma cell line, PMID 24318462
KLF4 interacts with CXCR4 (physical association; CXCR4 dna). chromatin immunoprecipitation assay, T cell, T-lymphocyte cell line, PMID 25644173
KLF4 interacts with NDRG2 (physical association; NDRG2 dna). chromatin immunoprecipitation assay, epithelial cell, neuroblastoma cell line, PMID 25889839
KLF4 interacts with NOTCH1 (physical association; NOTCH1 dna). chromatin immunoprecipitation assay, T cell, T-lymphocyte cell line, PMID 25644173
KLF4 interacts with TJP1 (physical association; TJP1 dna). chromatin immunoprecipitation assay, epithelial cell, neuroblastoma cell line, PMID 24318462
OCLN interacts with KLF4 (physical association; OCLN dna). chromatin immunoprecipitation assay, epithelial cell, neuroblastoma cell line, PMID 24318462